Opium alkaloids and scopolamine (JP18)
KEGG drug D03866
Also called: Weak opium alkaloids and scopolamine (JP18); Opium alkaloids hydrochloride and scopolamine hydrobromide hydrate; Opisco (TN)

## Properties
Component: Opium alkaloids hydrochlorides, Scopolamine hydrobromide

## Efficacy
Analgesic (narcotic), Sedative

## Class
Analgesic
DG01984  Opioid analgesics

## Classification
Drug groups > Analgesic > DG01984  Opioid analgesics
Drugs listed in the Japanese Pharmacopoeia > Chemicals

## Comment
Injection
Opium alkaloid

## Cross-references
PubChem: 17397950
